NRF1 (Homo sapiens): relations recorded in PhosphoSitePlus

NRF1 has its phosphorylation controlled by ATM [PMID 30642892]; CDK2 [PMID 21712546, 21983960, 22617229, 23186163, 23312004, 23749302 and 5 more].